# Phosphoribosylformylglycinamidine cyclo-ligase (gene PURM, UniProt Q6G5R9, HMDBP13470); also called AIR synthase, AIRS, Phosphoribosyl-aminoimidazole synthetase

Organism: Bartonella henselae str. Houston-1
EC: 6.3.3.1
Domains: AIRS (PF00586), AIRS_C (PF02769)

## Pathways
Biosynthesis of secondary metabolites (map01110); IMP biosynthesis via de novo pathway; Purine metabolism (map00230)

## Associated metabolites
Acetamidine

## Gene Ontology
Biological process: 'de novo' IMP biosynthetic process
Cellular component: cytoplasm
Molecular function: ATP binding; phosphoribosylformylglycinamidine cyclo-ligase activity

## References
PMID 15210978